tmem41b (ZFIN:ZDB-GENE-061215-138)
Organism: Danio rerio
Type: Gene Ontology causal activity model

Annotated activities:
- tmem41b has no recorded molecular function [no data found: GO_REF:0000015]
- tmem41b acts causally upstream of or within motor neuron axon guidance [mutant phenotype: PMID 23063131]